CYP19A1
Organism: Homo sapiens
Protein name: Aromatase

Receptors in cell-cell communication lists:
- GPER1 (G protein-coupled estrogen receptor 1): listed by OmniPath ligrecextra, Pavlicev 2017
- ESR1 (Estrogen receptor): listed by OmniPath ligrecextra
- ESR2 (Estrogen receptor beta): listed by OmniPath ligrecextra
- NR1I2 (Nuclear receptor subfamily 1 group I member 2): listed by OmniPath ligrecextra